Paraoxon
Cavia porcellus, Comparative Toxicogenomics Database, MeSH D010261

Paraoxon results in decreased activity of protein:
- ACHE (PMID 17158603)
- BCHE (PMID 33592259)

Paraoxon results in increased secretion of protein:
- TAC1 (PMID 17158603)

Interactions in context:
- asoxime chloride inhibits the reaction [Paraoxon results in decreased activity of ACHE protein] (PMID 20156534, 20971170)
- [Galantamine results in decreased activity of ACHE protein] which results in decreased susceptibility to Paraoxon (PMID 16914529)
- N,N'-monomethylenebis(pyridiniumaldoxime) inhibits the reaction [Paraoxon results in decreased activity of ACHE protein] (PMID 20971170)
- Obidoxime Chloride inhibits the reaction [Paraoxon results in decreased activity of ACHE protein] (PMID 20156534, 20971170)
- pralidoxime inhibits the reaction [Paraoxon results in decreased activity of ACHE protein] (PMID 20971170)
- Albuterol promotes the reaction [Paraoxon results in increased secretion of TAC1 protein] (PMID 17158603)
